Kinetic measurements of one enzymatic reaction
Triticum aestivum: With 2-oxoglutarate as one donor, and incorporation of one atom of oxygen into each donor (EC 1.14.11), GA20ox1D (O04705). Source: Function and transcript analysis of gibberellin-biosynthetic enzymes in wheat (PMID 16160850).
  - forward direction; rate law Michaelis-Menten; recombinant; pH 7.5; Vmax 1.15e-06 ± 1.5e-07 M s^-1, Km(Gibberellin A19) 8.64e-06 ± 9.93e-07 M

Reaction: Gibberellin A19 <-> CO2 + Gibberellin A20 (SABIO-RK)